Organism: Homo sapiens

Receptors in cell-cell communication lists:
- CADM3 (Cell adhesion molecule 3): listed by NicheNet v2

Ligand: CFAP54
Protein name: Cilia- and flagella-associated protein 54